Possible Homo sapiens genes, matched automatically to the figure's text: LRP5, EGFR, APC, CTNNB1, GSK3B, TGFBR1, SMAD4, MTOR, CDH1, EBP, SMAD3, SMAD2, CDH2

Caption: Common signaling pathways and ALDH1 expression in CCA. In CCA, WNT/β-catenin signaling pathway promotes ALDH1 expression by binding to transcriptional regulatory factor TCF, while classical tumor signaling pathways PI3K/AKT/mTOR and RAS/MEK/ERK promote ALDH1 expression by promoting transcriptional enhancer CCAAT. TGF-β/Smad signaling pathway has the opposite effect on the expression of ALDH1 in the early and advanced stages of the tumor, inhibiting the expression of ALDH1 in the early stage and vice versa in the late stage.
Paper: Mechanisms underlying the changes in acetaldehyde dehydrogenase 1 in cholangiocarcinoma. Bai Ding, et al. J Cancer. 2023;14(17):NA. PMC10622993, F2
Pathway figure: Common signaling pathways and ALDH1 expression in CCA
